Regulon: Lysine regulon
Species: Lactobacillus fermentum IFO 3956
Database: RegPrecise 3
Biological process: Lysine biosynthesis
Effector: Lysine
Regulator family: RF00168
Regulog: Lysine - Lactobacillaceae
Regulator type: RNA regulatory element
Size: 8 genes in 2 operons
Method: comparative genomics reconstruction; positions are relative to the first gene's start codon

Regulated operons:
- lysP. Element: TCACACAAGAAGAGG... at -261 (score 93.1). Genes: lysP (LAF_1536): Lysine-specific permease.
- lysA-dapD-dapL-dapA-dapB-patA-asd. Element: TAAATTGAAGAGGCG... at -270 (score 80.7). Genes: lysA (LAF_0854): Diaminopimelate decarboxylase (EC 4.1.1.20); dapD (LAF_0855): 2,3,4,5-tetrahydropyridine-2,6-dicarboxylate N-acetyltransferase (EC 2.3.1.89); dapL (LAF_0856): N-acetyl-L,L-diaminopimelate deacetylase (EC 3.5.1.47); dapA (LAF_0857): Dihydrodipicolinate synthase (EC 4.2.1.52); dapB (LAF_0858): Dihydrodipicolinate reductase (EC 1.3.1.26); patA (LAF_0859): N-acetyl-L,L-diaminopimelate aminotransferase (EC 2.6.1.-); asd (LAF_0860): Aspartate-semialdehyde dehydrogenase (EC 1.2.1.11).
